# SLC6A11
Type: protein
Organism: Homo sapiens
Identifier: P48066
Protein name: Sodium- and chloride-dependent GABA transporter 3

Curated causal relations that act on it:
85375-15-1 (chemical) down-regulates SLC6A11 by chemical inhibition.
  Evidence (Other; Homo sapiens; Selleck)